Reaction catalysed:
- chlorophyll a + 2 oxidized [2Fe-2S]-[ferredoxin] + H2O = 7(1)-hydroxychlorophyll a + 2 reduced [2Fe-2S]-[ferredoxin] + 2 H(+)
Rhea reactions: chlorophyllide a + 2 oxidized [2Fe-2S]-[ferredoxin] + H2O = 7(1)-hydroxychlorophyllide a + 2 reduced [2Fe-2S]-[ferredoxin] + 2 H(+) (RHEA:31751); chlorophyll a + 2 oxidized [2Fe-2S]-[ferredoxin] + H2O = 7(1)-hydroxychlorophyll a + 2 reduced [2Fe-2S]-[ferredoxin] + 2 H(+) (RHEA:53544)
Cofactors recorded on its proteins: FAD (2), iron-sulfur cluster (2)

Swiss-Prot proteins (2 in 2 organisms):
- Arabidopsis thaliana (Mouse-ear cress): HCAR (Q8GS60)
- Oryza sativa subsp. japonica (Rice): HCAR (Q7XTG7)

This is EC 1.17.7.2, 7-hydroxymethyl chlorophyll a reductase.
Class: Oxidoreductases (EC 1.-.-.-) > Acting on CH or CH2 groups (EC 1.17.-.-) > With an iron-sulfur protein as acceptor (EC 1.17.7.-)
Comments:
- This enzyme, which is present in plant chloroplasts, carries out the second step in the conversion of chlorophyll b to chlorophyll a (cf. EC 1.1.1.294).
